# Folr1
Organism: Mus musculus
Protein name: Folate receptor alpha

Ligands in cell-cell communication lists:
- 5-Methyltetrahydrofolic acid: listed by MEBOCOST; metabolite transporter
- Areg (Amphiregulin): listed by NicheNet v1; predicted
- Copa (Coatomer subunit alpha): listed by NicheNet v1; predicted
- Folic acid: listed by MEBOCOST; metabolite transporter; PMID 32581311
- Ins2 (Insulin-2): listed by NicheNet v1; predicted
- Tgfa (Protransforming growth factor alpha): listed by NicheNet v1; predicted
- Tymp (Thymidine phosphorylase): listed by Yuzwa 2016